Automatic matches of the figure's words to Homo sapiens gene names (unchecked): LRBA, CTLA4, FOXP3, BCL6, CXCR5, IFNAR2, IFNAR1, FOXO1, STAT3, STAT4

Caption: Dendritic cells secrete IL-6 and Type I interferons that bind to their receptors on CD4+ T cells, thereby activating JAK/STAT signaling to induce BCL6, CXCR5, and PD-1 expression. STAT3 also activates transcription of BCL6 and upregulates c-Maf, both of which enhance IL-21 production. IL-12 from dendritic cells and macrophages activate STAT4 and induce T-bet and IFN-γ expression, skewing Tfh cells toward a Th1-like profile. Tfh differentiation is restrained by CTLA-4 and IL-10 produced by T follicular regulatory (Tfr) cells. Additionally, the PI3K-FOXO1 pathway negatively regulates BCL6 expression and Tfh development
Paper: T follicular helper cells in primary immune regulatory disorders. Sarah Chamseddine, et al. J Allergy Clin Immunol. 2025 Dec;156(6). PMC12351493, F1
Pathway figure: Signaling pathways involved in Tfh differentiation and development
